Organism: Shewanella sediminis HAW-EB3
Source: RegPrecise 3
Regulator type: Transcription factor
Regulation mode: repressor (activator)
Size: 35 genes in 23 operons
Method: comparative genomics reconstruction; positions are relative to the first gene's start codon

Regulated operons:
Operon Ssed_4483
  Site: AAATAAAAACGATTCTCATTT at -66 (score 6)
  Ssed_4483: TonB-dependent siderophore receptor
Operon Sfri_0810-Sfri_0811-Sfri_0812
  Site: TAATGCAAACGATTCGTATTT at -76 (score 5.1)
  Sfri_0810 (Ssed_3793): Hypothetical protein
  Sfri_0811 (Ssed_3792): Imelysin peptidase family lipoprotein
  Sfri_0812 (Ssed_3791): Protein of unknown function DUF1111
Operon Sfri_4035-Ssed_3890-COG3182
  Site: AAATGATAACCGTTTGCATTA at -83 (score 5.6)
  Sfri_4035 (Ssed_3889): Conserved hypothetical signal peptide protein, possibly porin
  Ssed_3890: FMN-binding domain-containing protein
  COG3182 (Ssed_3891): PepSY-associated TM helix domain-containing protein
Operon Ssed_1239
  Site: TAATGATAATGATTATCAATC at -41 (score 5.7)
  Ssed_1239: Hypothetical inner membrane protein
Operon Ssed_2316
  Site: AAATGATAACAGTTCGTATTT at -34 (score 5.5)
  Ssed_2316: Two component transcriptional regulator, Winged helix family
Operon feoA-feoB
  Sites: GAGCGATAATCATTCTCATCT at -219 (score 4.9); AATTGAAAACTATTCTCGTTT at -126 (score 5.6)
  feoA (Ssed_1531): Ferrous iron transport protein A
  feoB (Ssed_1532): Ferrous iron transport protein B
Operon Ssed_4479
  Site: AGATGAGAATAGTTATCATTT at -47 (score 6.1)
  Ssed_4479: Conserved hypothetical inner membrane protein
Operon ftn
  Site: TAATGATAATTATTAGTATTT at -107 (score 5.7)
  ftn (Ssed_4374): Ferritin, Ftn
Operon Sama_0590
  Site: AAATGATAACCACTCTCATTA at -84 (score 5.5)
  Sama_0590 (Ssed_3888): TonB-dependent receptor
Operon Sfri_2008
  Site: CATTGATAATCATTCTCATTT at -64 (score 5.8)
  Sfri_2008 (Ssed_2208): Hypothetical protein
Operon bfd
  Site: CATTGAGAATCATTTTCATTT at -54 (score 5.8)
  bfd (Ssed_0782): Bacterioferritin-associated ferredoxin
Operon Ssed_3242
  Site: AAATGCAAATCGTTATCATTC at -49 (score 5.5)
  Ssed_3242: TonB-dependent receptor
Operon fbpB-fbpC
  Site: GAATTATAATCATTCTTATTT at -154 (score 5.3)
  fbpB (Ssed_0946): ABC iron(III) transporter, inner membrane subunit, FbpB
  fbpC (Ssed_0947): ABC iron(III) transporter, ATPase subunit, FbpC
Operon fbpA
  Site: GATTGATAATAATTATCATTA at -58 (score 5.7)
  fbpA (Ssed_0945): ABC iron(III) transporter, periplasmic ligand-binding subunit, FbpA
Operon bfr2-bfr1
  Site: TAATGGGAATGATTATCTCTA at -137 (score 4.6)
  bfr2 (Ssed_2230): Bacterioferritin subunit 2
  bfr1 (Ssed_2231): Bacterioferritin subunit 1
Operon mtrD-mtrE-mtrF-omcA
  Sites: AAACGAGAATAGTTTTCAATT at -322 (score 5.6); AGATGAGAATGATTATCGCTC at -229 (score 4.9); AGATAAAAATGTTACTCATTT at -110 (score 4.8)
  mtrD (Ssed_1530): Periplasmic decaheme cytochrome c, MtrD
  mtrE (Ssed_1529): Outer membrane protein, MtrE
  mtrF (Ssed_1528): Surface localized decaheme cytochrome c lipoprotein, MtrF
  omcA (Ssed_1527): Surface localized decaheme cytochrome c lipoprotein, OmcA
Operon SO4423.1
  Site: AATCGAGAATGGTTATCATCC at -51 (score 4.9)
  SO4423.1 (Ssed_1496): TonB-dependent ferric achromobactin receptor
Operon Ssed_1345-Ssed_1344-Ssed_1343
  Site: GAATGAAAACGGTTATCACCT at -98 (score 5.1)
  Ssed_1345: Conserved hypothetical protein
  Ssed_1344: Iron-regulated membrane protein
  Ssed_1343: Conserved hypothetical inner membrane protein
Operon Ssed_2007
  Site: TGGTGAGAACGATTATTATTA at -38 (score 5.1)
  Ssed_2007: Probable two-component system sensor kinase
Operon Ssed_0144
  Site: AAATGGGAAGTGTTATCATTT at -97 (score 5.5)
  Ssed_0144: Hypothetical outer membrane protein
Operon Ssed_3638
  Site: TAAGGATAATAATTCTCATTA at -42 (score 5.5)
  Ssed_3638: TonB-dependent receptor
Operon Ssed_1968
  Site: TAATGTGAATAATTACTATTT at -56 (score 5)
  Ssed_1968: Signalling protein with EAL domain
Operon Ssed_1517
  Site: AAATGAAAATCATTTGTAGTT at -67 (score 5.3)
  Ssed_1517: Phosphomannomutase (EC 5.4.2.8) clustering with Aga operon

Regulon: Fur regulon
Biological process: Iron homeostasis
Effector: Iron ion, (Fe2+)
Regulator family: FUR
Regulator locus tag: Ssed_2810
Regulog: Fur - Shewanellaceae
